PGK2 (Homo sapiens): relations recorded in Comparative Toxicogenomics Database

PGK2 is affected by (-)-epigallocatechin 3-gallate [PMID 31195006]; amiodarone [PMID 19774075]; benzo[a]pyrene [PMID 27901495]; bisphenol A [PMID 31601247]; caffeine [PMID 31195006]; graphite [PMID 22157353]; sodium arsenite [PMID 23648393].